Metabolic pathway of differential metabolites relating to lipid in JZ and KLD fruits
Integrated transcriptome and metabolome analyses reveal the differentially expressed metabolites and genes involved in lipid in olive fruits. Jipeng Qu, et al. PeerJ. 2025;13(NA). PMC11841613, F3

The metabolites with lower content and higher abundance in KLD than those in JZ are marked in green and blue, respectively

Possible Homo sapiens genes, matched automatically to the figure's text: ALDH1A1, ALDH1A2, ALDH1A3, ALDH2, ALDH3A1, ALDH3A2, ALDH3B1, ALDH5A1, ALDH7A1, ALDH9A1, AGXT, ACACA, BMS1, ACACB, MCAT, OXSM, MDH1, HSD17B12, HSD17B8, OLR1, IGBP1, DLL4
